Pathway figure: Hippo Pathway in Cancer Stem Cell Biology
Paper: The Role of Hippo Pathway in Cancer Stem Cell Biology. Jae Hyung Park, et al. Mol Cells. 2018 Feb 28;41(2):83-92. PMC5824027, Fig. 3
Candidate Homo sapiens genes, from OCR of the figure and alias matching: SRC, RHO, LATS1, LATS2, APC, VGLL4

Caption: Strategies for targeting Hippo-YAP/TAZ activity are indicated. Dasatinib, ROCK inhibitors, statins, GGTI (inhibitors of geranylgeranyl transferase-1) represent compounds that inhibit YAP/TAZ activity via activating LATS. Rapamycin, tankyrase inhibitors, metformin, 2-DG represent compounds that inhibit YAP/TAZ activity independent of LATS. Verteporfin and VGLL4-mimicking peptide represent compounds that inhibit the interaction between YAP/TAZ and TEAD. ROCK indicates Rho-associated protein kinase; FAK, focal adhesion kinase; PKA, protein kinase A; APC, adenomatous polyposis coli; AMPK, AMP-activated protein kinase; mTORC1, mechanistic target of rapamycin complex 1; RTK, receptor tyrosine kinase; GPCR, G-protein coupled receptor.
